Pathway figure: Pathophysiology of Ulcerative Colitis
Paper: Revisiting Inflammatory Bowel Disease: Pathology, Treatments, Challenges and Emerging Therapeutics Including Drug Leads from Natural Products. Karma Yeshi, et al. J Clin Med. 2020 May;9(5):1273. PMC7288008, F3
Automatic matches of the figure's words to Homo sapiens gene names (unchecked): GATA3, IRF4, CD4, FOXP3, CXCL3, CXCL1, CXCL10, CXCL8
Automatic matches of the figure's words to Mus musculus gene names (unchecked): Gata3, Irf4, Cd4, Il1, Foxp3, Cxcl3, Cxcl1, Cxcl10

Caption: Pathophysiology of Ulcerative Colitis. Impairment of tight junctions and the mucous layer leads to increased permeability of the intestinal epithelium, resulting in more uptake of luminal antigens. Antigen presenting cells (APC) become activated upon recognizing non-pathogenic bacteria (commensal microbiota) through Toll-like receptors (TLRs). Activated APC initiate differentiation of naïve CD4+ T-cells into Th-2 effector cells (which produce pro-inflammatory cytokines such as TNF-α, IL-5, IL-6, and IL-13). TNF-α and IL-1 activate nuclear factor κB (NF-κB) pathway, which facilitate expression of pro-inflammatory and cell survival genes. Binding of integrin-α4β7 bearing T cells to the mucosal adhesion molecule MAdCAM-1 facilitate entry of more T cells into the lamina propria. Recruitment of circulating leucocytes due to the upregulation of inflammatory chemokines (chemokine ligands: CXCL1, CXCL3, CXCL8 and CXCL10) perpetuates the inflammatory cycle. MAdCAM-1, mucosal addressin cell adhesion molecule-1; IL, interleukin; TNF-α, tumor necrosis factor-alpha; TGF-β, transforming growth factor-beta; NKT, natural killer T; DC, dendritic cell; Th, T helper; GATA3, GATA binding protein 3; IRF4, interferon regulatory factor 4; PU.1, purine-rich PU-box binding protein; FOXP3, Forkhead box protein 3.
